T16AInh-A01
organism not stated, Comparative Toxicogenomics Database, MeSH C578466

T16AInh-A01 results in decreased activity of protein:
- ANO1 (PMID 33872679)
